fanconi anemia group B protein
KEGG ortholog K10889
Symbol: FANCB

Pathways:
  Fanconi anemia pathway (map03460)

Diseases:
  Fanconi anemia (H00238)

Functional classification:
  KEGG Orthology (KO) > Brite Hierarchies > Protein families: genetic information processing > DNA repair and recombination proteins
  DNA repair and recombination proteins > Eukaryotic type > DSBR (double strand breaks repair) > FA (Fanconi anemia) pathway > FA core complex

Genes in model organisms:
  Homo sapiens (human): FANCB
  Mus musculus (house mouse): Fancb
  Rattus norvegicus (rat): Fancb

References:
  Meetei AR et al. X-linked inheritance of Fanconi anemia complementation group B. Nat Genet 36:1219-24 (2004) doi:10.1038/ng1458
